BioModels BIOMD0000000886: Dubey2008 - Modeling the interaction between avascular cancerous cells and acquired immune response

Organism: Homo sapiens
Publication: doi:10.1142/S0218339008002605
Annotated as: GO:0006955

MODELING THE INTERACTION BETWEEN AVASCULAR CANCEROUS CELLS AND ACQUIRED IMMUNE RESPONSE
B. DUBEY, UMA S. DUBEY and SANDIP BANERJEE
Abstract
This paper deals with the interaction between dispersed cancer cells and the major populations of the immune system, namely, the T helper cells, T Cytotoxic cells, B cells, and antibodies produced. The system is described by a set of five ordinary differential equations. Both local and global stability of the system has been investigated. It has been observed that under appropriate conditions this interaction is capable of controlling the growth of these cancer cells. The analytical findings are supported by numerical and computational analytical methods.

Compartments: compartment (size 1)

Species
- T: initial 9; NCIT:C12476
- Th: initial 7; BTO:0002417
- Tc: initial 1
- B: initial 1; NCIT:C12474
- A: initial 1; NCIT:C16295

Reactions
1. Formation of tumor cell: (nothing) => T
   rate = compartment * Function_for_Formation_of_tumor_cell(alpha, T)
   NCIT:C25513
2. Removal of tumor cell from the system: T => (nothing)
   modifiers: Tc (raises the rate), A (raises the rate)
   rate = compartment * Function_for_removal_of_tumor_cell_from_the_system(alpha_0, T, alpha_1, Tc, delta_2, A)
   NCIT:C64914
3. Formation of T helper cell: (nothing) => Th
   modifier: T (raises the rate)
   rate = compartment * Function_for_formation_of_T_helper_cell(mu_1, T, mu_11, Th)
   NCIT:C25513
4. Removal of T helper cell from the system: Th => (nothing)
   rate = compartment * Function_for_removal_of_T_helper_cell_from_the_system(mu_10, Th)
   NCIT:C64914
5. formation of cytotoxic T cell: (nothing) => Tc
   modifiers: T (raises the rate), Th (raises the rate)
   rate = compartment * Function_for_formation_of_cytotoxic_T_cell_in_the_system(mu_2, T, beta_1, Tc, beta_2, Th)
   NCIT:C25513
6. Removal of cytotoxic T cell: Tc => (nothing)
   rate = compartment * Function_for_removal_of_cytotoxic_T_cell(mu_20, Tc)
   NCIT:C64914
7. Formation of B cell: (nothing) => B
   modifiers: T (raises the rate), Th (raises the rate)
   rate = compartment * Function_for_formation_of_B_cell(mu_3, T, gamma_1, B, gamma_2, Th)
   NCIT:C25513
8. Removal of B cell from the system: B => (nothing)
   rate = compartment * Function_for_removal_of_B_cell_from_the_system(mu_30, B)
   NCIT:C64914
9. introduction of antibody against cancer: (nothing) => A
   modifier: B (raises the rate)
   rate = compartment * Function_for_introduction_of_antibody_against_cancer(mu_4, B)
   NCIT:C25513
10. Removal of antibody from the system: A => (nothing)
   modifier: T (raises the rate)
   rate = compartment * Function_for_removal_of_antibody_from_the_system(mu_40, A, delta_1, T)
   NCIT:C64914

Functions
- Function_for_Formation_of_tumor_cell(alpha, T) = alpha * T
- Function_for_removal_of_T_helper_cell_from_the_system(mu_10, Th) = mu_10 * Th
- Function_for_removal_of_tumor_cell_from_the_system(alpha_0, T, alpha_1, Tc, delta_2, A) = alpha_0 * T * T + alpha_1 * T * Tc + delta_2 * T * A
- Function_for_formation_of_B_cell(mu_3, T, gamma_1, B, gamma_2, Th) = mu_3 * T + gamma_1 * T * B + gamma_2 * Th * B
- Function_for_formation_of_T_helper_cell(mu_1, T, mu_11, Th) = mu_1 * T + mu_11 * T * Th
- Function_for_removal_of_cytotoxic_T_cell(mu_20, Tc) = mu_20 * Tc
- Function_for_formation_of_cytotoxic_T_cell_in_the_system(mu_2, T, bela_1, Tc, beta_2, Th) = mu_2 * T + bela_1 * T * Tc + beta_2 * Th * Tc
- Function_for_removal_of_B_cell_from_the_system(mu_30, B) = mu_30 * B
- Function_for_introduction_of_antibody_against_cancer(mu_4, B) = mu_4 * B
- Function_for_removal_of_antibody_from_the_system(mu_40, A, delta_1, T) = mu_40 * A + delta_1 * T * A

Parameters
alpha = 0.18; alpha_0 = 4.6; alpha_1 = 0.101; delta_2 = 0.008; mu_1 = 1.5; mu_10 = 0.2; mu_11 = 0.3; mu_2 = 1.4; mu_20 = 0.0412; beta_1 = 0.3; beta_2 = 0.05; mu_3 = 0.45
mu_30 = 0.03; gamma_1 = 0.4; gamma_2 = 0.3; mu_4 = 0.35; mu_40 = 0.3; delta_1 = 0.5